Data on one enzyme class from the literature (BRENDA) (part 2 of 3)
Crystal structure in Escherichia coli: targeted molecular dynamics simulation methods reveal a clear spatiotemporal order of the conformational movements from the outward-facing to the inward-facing states. The disruption of the nucleotide binding sites at the nucleotide-binding dimer interface is the very first event that initiates the following conformational changes. The conserved x-loops of the nucleotide binding sites participate in the interaction network that stabilizes the cytoplasmic tetrahelix bundle of the transmembrane domains and play an important role in mediating the cross-talk between the nucleotide-binding domains and transmembrane domains. The movement of the nucleotide-binding domain dimer is transmitted through x-loops to break the tetrahelix bundle, inducing the packing rearrangements of the transmembrane helices at the cytoplasmic side and the periplasmic side sequentially [Weng 2010]; apo,MgADP/Vi-bound and MgAMP-PNP-bound MsbA, X-ray diffraction structure determination and analysis [Schultz 2011b]; purified enzyme MsbA free and in complex with inhibitors (2E)-3-[6-[1-(2-chloro-6-cyclopropylphenyl)ethoxy]-4-cyclopropylquinolin-3-yl]prop-2-enoic acid or G902, sitting drop vapour diffusion method, mixing of 10 mg/ml protein in 50 mM Tris, pH 8.0, 500 mM NaCl, and 0.6% FA-3 detergent, with mother liquor containing 200 mM NaCl, 19% PEG 550 MME, 4% PEG 400, and 100 mM HEPES, pH 7.0, in a 1:1 v/v ratio, 19°C, 1 week, X-ray diffraction structure determination and analysis at 2.9 A resolution [Ho 2018]
Cloning in Escherichia coli: gene msbA, DNA and amino acid sequence determination and analysis of wild-type and mutant enzymes, expression of His6-tagged proteins in Lactococcus lactis strain NZ9000 DELTAlmrA DELTAlmrCD [Woebking 2008]; gene msbA, overexpression of the N-terminally His-tagged enzyme in Escherichia coli strain BL21(DE3) [Eckford 2008]; expressed as a His-tagged fusion protein in Escherichia coli [Eckford 2010a]; expressed in Escherichia coli ER2566 cells [Syberg 2012]; expressed in Escherichia coli XL1 Blue cells [Doshi 2013a]; gene msbA, overexpression of N-terminally His6-tagged enzyme in Escherichia coli [Eckford 2010b]; gene msbA, recombinant expression of N-terminally His6-tagged wild-type and mutant enzymes in Escherichia coli NovaBlue cells [Schultz 2011b]; gene msbA, recombinant overexpression of His6-tagged wild-type and mutant enzymes in Escherichia coli [Doerrler 2002]; gene msbA, recombinant expression in Pseudomonas aeruginosa wild-type cells and msbA merodiploid cells [Ghanei 2007b]; gene msbA, recombinant expression in Escherichia coli strain BL21 inner membranes. At 42°C and in the absence of transducer arabinose, the msbA gene is transcribed poorly, if at all [Polissi 1996]; gene msbA, DNA and amino acid sequence determination and analysis, sequence comparisons, gene msbA may form an operon with a downstream gene orfE, complementation of the Escherichia coli htrB- phenotypes by expression of gene msbA from plasmid pK-Bst [Karow 1993]; gene msbA, recombinant overexpresssion of FLAG-tagged enzyme in Escherichia coli strain Rosetta 2 (DE3) [Ho 2018]
Purification in Escherichia coli: recombinant His6-tagged wild-type and mutant enzymes from Lactobacillus lactis by soluibilization from membranes with detergent n-dodecyl beta-D-maltoside, and nickel affinity chromatography, formation of inside-out membrane vesicles [Woebking 2008]; Ni-NTA column chromatography and DEAE column chromatography [Syberg 2012]; Ni2+ affinity resin column chromatography [Doshi 2013a]; Ni2+-nitrilotriacetic acid resin column chromatography [Doshi 2013b]; recombinant N-terminally His6-tagged enzyme from isolated Escherichia coli inside-out membrane vesicles by nickel affinity chromatography [Eckford 2010b]; recombinant N-terminally His6-tagged wild-type and mutant enzymes from Escherichia coli NovaBlue cells by cobalt affinity chromatography and ultrafiltration [Schultz 2011b]; recombinant His6-tagged wild-type and mutant enzymes from Escherichia coli by ultraccentrifugation, detergent solubilization, again ultraccentrifugation, and nickel affinity chromatography, to over 95% purity [Doerrler 2002]; recombinant FLAG-tagged enzyme from Escherichia coli strain Rosetta 2 (DE3) by affinity chromatography, the Flag tag is removed using TEV protease, followed by gel filtration and ultrafiltration [Ho 2018]
Renaturation in Escherichia coli: reconstitution of purified MsbA into proteoliposomes, method, overview [Eckford 2010b]; MsbA is reconstituted into 65:25:10 phosphatidylethanolamine: phosphatidylglycerol: cardiolipin inner membrane liposomes at a 250:1 lipid:protein molar ratio [Schultz 2011b]; the enzyme is reconstituted into liposomes prepared from Escherichia coli phospholipids [Doerrler 2002]
Natural substrates and products in Salmonella enterica subsp. enterica serovar Typhimurium: ATP + H2O + Lipid A/in -> ADP + phosphate + Lipid A/out (MsbA contains two substrate-binding sites that communicate with both the nucleotide-binding domain and with each other, one is a high affinity binding site for the physiological substrate, lipid A, and the other site interacts with drugs with comparable affinity, overview) [Siarheyeva 2009a]; ATP + H2O + lipopolysaccharide/in -> ADP + phosphate + lipopolysaccharide/out (MsbA is an essential ABC transporter involved in lipid A transport across the cytoplasmic membrane) [Siarheyeva 2009a]; ATP + H2O + lipopolysaccharide/in -> ADP + phosphate + lipopolysaccharide/out [Woebking 2008]; MsbA is an essential ABC transporter in Gram-negative bacteria [Woebking 2008]; ATP + H2O + lipid A-core oligosaccharide[side 1] -> ADP + phosphate + lipid A-core oligosaccharide[side 2] [Siarheyeva 2009b, Cooper 2013, Ho 2018]
Substrates and products in Salmonella enterica subsp. enterica serovar Typhimurium: ATP + H2O + lipopolysaccharide/in -> ADP + phosphate + lipopolysaccharide/out [Siarheyeva 2009a]; binding of of amphipathic drugs, e.g. of daunorubicin, quercetin, verapamil, or propafenone GP12, alters the protein conformation [Siarheyeva 2009a]; ATP + H2O + daunorubicin[side 1] -> ADP + phosphate + daunorubicin[side 2] [Siarheyeva 2009b]; simultaneous high affinity binding to MsbA of lipid A (the putative physiological substrate) and daunorubicin, which suggests that the protein has separate binding sites for these two compounds. The effects of nucleotide and lipid A/daunorubicin binding to MsbA are additive, and binding could occur in any order. The two substrate-binding sites appear to communicate with each other, and also with the nucleotide-binding site in the nucleotide-binding domains, NBDs. The two monomers function independently, and do not interact co-operatively with each other, analysis using MIANS-labeled enzyme, MIANS, i.e. 2-(4-maleimidylanilino)naphthalene-6-sulfonic acid, is a cysteine-reactive fluorescent probe for soluble and membrane-bound proteins, fluorescence quenching studies. The percentage quenching values observed for lipid A and daunorubicin are also similar regardless of the order of titration. The binding affinity for lipid A is reduced about 5fold at 23°C and about 7fold at 10°C when the daunorubicin-binding site is occupied first [Siarheyeva 2009b]; MsbA cannot efficiently transport a substrate lacking phosphorylation at the 4'-position of lipid A [Ho 2018]
Cofactors in Salmonella enterica subsp. enterica serovar Typhimurium: ATP [Siarheyeva 2009a, Woebking 2008, Siarheyeva 2009b, Ho 2018]; ATP (induces conformational changes of the enzyme during catalysis, kinetics of the conformational changes of mutant enzymes, overview) [Cooper 2013]
Metals and ions in Salmonella enterica subsp. enterica serovar Typhimurium: Mg2+ (required) [Siarheyeva 2009b, Ho 2018]; Mg2+ (required, residue Glu506, located at the end of motif B, is the catalytic carboxylate involved in Mg2+ coordination) [Cooper 2013]
Inhibitors (-) in Salmonella enterica subsp. enterica serovar Typhimurium: (2E)-3-[1-cyclopropyl-7-[(1S)-1-(2,6-dichloro-3-fluorophenyl)ethoxy]naphthalen-2-yl]prop-2-enoic acid [Ho 2018]; (2E)-3-[6-[(1R)-1-(2,6-dichloro-3-fluorophenyl)ethoxy]quinolin-3-yl]prop-2-enoic acid [Ho 2018]; (2E)-3-[6-[(1S)-1-(2,6-dichloro-3-fluorophenyl)ethoxy]quinolin-3-yl]prop-2-enoic acid [Ho 2018]; (2E)-3-[6-[1-(2-chloro-6-cyclopropylphenyl)ethoxy]-4-cyclopropylquinolin-3-yl]prop-2-enoic acid (i.e. G907, selective small-molecule antagonist with bactericidal activity and a dual-mode inhibitory mechanism. G907-MsbA binding structure, overview. In the outward-facing StMsbA structure, the G907 pocket is markedly deformed and expected to perturb inhibitor binding. This substantial perturbation of the binding site during the transport cycle defines G907 as an inward-facing state-dependent inhibitor. The inhibitor may have broad relevance across the ABC transporter superfamily) [Ho 2018]; analysis of ABC transporter inhibition mechanism, small molecule inhibitor library screening, overview [Ho 2018]
KM in Salmonella enterica subsp. enterica serovar Typhimurium: ligand binding kinetics [Siarheyeva 2009a]; 0.41 mM for ATP (pH 7.5, 37°C, unlabeled recombinant MsbA) [Siarheyeva 2009a]; 0.52 mM for ATP (pH 7.5, 37°C, MIANS-labeled recombinant MsbA) [Siarheyeva 2009a]; 0.52 mM for ATP (recombinant His-tagged wild-type enzyme, ATPase activity, pH 7.5, 37°C) [Siarheyeva 2009b]; kinetics of the conformational change from ATP-bound T561C to the dynamic equilibrium during continuous ATP hydrolysis (in MgATP) by stopped flow measurements, kinetics of the conformational changes of mutant enzymes [Cooper 2013]
Specific activity in Salmonella enterica subsp. enterica serovar Typhimurium: protein quantification by labeling of the purified native protein with MIANS, i.e. 2-(4'-maleimidylanilino)naphthalene-6-sulfonic acid, on Cys315 [Siarheyeva 2009a]; 0.4 µmol/min/mg (ATPase activity, purified recombinant enzyme, labeled or unlabeled with 2-(4'-maleimidylanilino)naphthalene-6-sulfonic acid) [Siarheyeva 2009a]; 0.4 µmol/min/mg (purified recombinant His-tagged wild-type enzyme, ATPase activity, pH 7.5, 37°C) [Siarheyeva 2009b]
Function in Salmonella enterica subsp. enterica serovar Typhimurium: structure of the AMPPNP-bound MsbA, structure-activity model, overview [Cooper 2013]; outward facing structure of Salmonella typhimurium MsbA (StMsbA) in complex with LPS, structure comparisons and molecular basis of active lipid transport, overview [Ho 2018]; physiological function (the movement of core-lipopolysaccharide across the inner membrane of Gram-negative bacteria is catalysed by an essential ATP-binding cassette transporter, MsbA, structure of LPS in complex with StMsbA, overview) [Ho 2018]
Localisation in Salmonella enterica subsp. enterica serovar Typhimurium: membrane [Siarheyeva 2009a]; membrane (orientation to the periplasmic side) [Woebking 2008]; inner membrane (topological model of the MsbA protein, the six transmembrane helices in each MsbA monomer extend into the cytosol, forming an intracellular domain that may play a role in coupling ATP hydrolysis to substrate transport, overview) [Siarheyeva 2009b]; periplasm [Ho 2018]
Variants in Salmonella enterica subsp. enterica serovar Typhimurium: C315S (site-idrected mutagenesis, structure analysis in comparison to the wild-type enzyme) [Siarheyeva 2009a]; C88S (site-directed mutagenesis, structure analysis in comparison to the wild-type enzyme) [Siarheyeva 2009a]; change-in-speci?city mutations colocalize in a major groove in each of the two wings of transmembrane helices, that point away from one another to ward the periplasm. Near the apex of the groove,the periplasmic side of transmembrane helice 6, TMH6, in both monomers contains a hot spot of change-in-speci?city mutations and residues which, when replaced with cysteines in ABCB1, covalently interact with thiol-reactive drug analogues [Woebking 2008]; C315S (site-directed mutagenesis, the mutant ATPase activity of the C88S and C315S mutants does not differ substantially from that of wild-type MsbA) [Siarheyeva 2009b]; C88S (site-directed mutagenesis, the mutant ATPase activity of the C88S and C315S mutants does not differ substantially from that of wild-type MsbA) [Siarheyeva 2009b]; C88S/C315S (site-directed mutagenesis) [Siarheyeva 2009b]; the mutant enzymes are T561C and E506Q/T561C are labeled with MIANS fluorescent probes [Siarheyeva 2009b]; C315S (site-directed mutagenesis of the active site Cys) [Cooper 2013]; C88A/C315A/E506Q/T561C (site-directed mutagenesis, replacement of the catalytic carboxylate E506, the catalytically deficient mutant E506Q/T561C has a very low activity (1% of the T561C activity)) [Cooper 2013]; C88A/C315A/T561C (site-directed mutagenesis, inactive cysteine mutant, the ATPase activity of T561C is highly dependent on temperature, addition of Mg2x01 decreased the LRET signal intensity of the ATP-bound T561C, and subsequent addition of Vi increased the signal back toward the ATP-bound state) [Cooper 2013]; C88S (site-directed mutagenesis of the active site Cys) [Cooper 2013]; the mutant enzymes are T561C and E506Q/T561C are labeled with thiol-reactive LRET probes, time course of nucleotide-binding domains (NBDs) association/dissociation monitored by LRET, kinetics of the conformational changes [Cooper 2013]
Subunits in Salmonella enterica subsp. enterica serovar Typhimurium: x * 65000, about, purified recombinant enzyme, mass spectrometry [Siarheyeva 2009a]; secondary structure analysis, binding of of amphipathic drugs, e.g. of daunorubicin, alters the protein conformation, topical enzyme model, overview [Siarheyeva 2009a]; homodimer (structure modelling) [Woebking 2008]; homodimer (the two monomers function independently, and do not interact co-operatively with each other) [Siarheyeva 2009b]; secondary structure analysis of MsbA [Siarheyeva 2009b]; homodimer [Cooper 2013]
Molecular weight in Salmonella enterica subsp. enterica serovar Typhimurium: 65000 Da (x * 65000, about, purified recombinant enzyme, mass spectrometry) [Siarheyeva 2009a]; 134000 Da (gel filtration) [Cooper 2013]
pH optimum in Salmonella enterica subsp. enterica serovar Typhimurium: 7.5 (ATPase assay at) [Siarheyeva 2009a]; 7.5 (assay at) [Siarheyeva 2009b, Cooper 2013]
Temperature optimum in Salmonella enterica subsp. enterica serovar Typhimurium: ligand binding assays at 23°C [Siarheyeva 2009a]; 37 °C (ATPase assay at) [Siarheyeva 2009a]; 37 °C (assay at) [Siarheyeva 2009b, Cooper 2013]
Crystal structure in Salmonella enterica subsp. enterica serovar Typhimurium: X-ray diffraction structure determination and analysis at 3.7 A resolution and analysis of structure PDB ID 3b60 [Woebking 2008]; purified enzyme MsbA in complex with inhibitor G907, analysis of structure PDB ID 3B60 [Ho 2018]
Cloning in Salmonella enterica subsp. enterica serovar Typhimurium: expression of His6-tagged wild-type and mutant enzyme in Escherichia coli [Siarheyeva 2009a]; gene msbA, recombinant expression of His-tagged wild-type and mutant C88S/C135S enzymes in Escherichia coli strain BL21-Codonplus(DE3)-RIL in cytoplasmic membrane vesicles [Siarheyeva 2009b]; gene msbA, recombinant expression of His10-tagged wild-type and mutant enzymes in Escherichia coli strain BL21-Codon plus(DE3)-RIL [Cooper 2013]; gene msbA [Ho 2018]
Purification in Salmonella enterica subsp. enterica serovar Typhimurium: recombinant His6-tagged wild-type and mutant enzyme by nickel affinity chromatography [Siarheyeva 2009a]; recombinant N-terminally His6-tagged wild-type and mutant C88S/C135S enzymes from Escherichia coli strain BL21-Codonplus(DE3)-RIL by n-dodecyl-beta-D-maltopyranoside solubilization from membranes, nickel affinity chromatography, and ultrafiltration [Siarheyeva 2009b]; recombinant His10-tagged wild-type and mutant enzymes from Escherichia coli strain BL21-Codon plus(DE3)-RIL by solubilization from membranes with 2% n-dodecyl-beta-D-maltopyranoside and 0.4% cholate, cobalt affinity chromatography, and gel filtration in presence of detergents [Cooper 2013]
Renaturation in Salmonella enterica subsp. enterica serovar Typhimurium: purified recombinant His6-tagged MsbA is reconstituted into proteoliposomes, that contain phosphocholine, using detergent destabilization [Siarheyeva 2009a]
Natural substrates and products in Pseudomonas aeruginosa: ATP + H2O + lipo-oligosaccharide/in -> ADP + phosphate + lipo-oligosaccharide/out [Ghanei 2007a]; ATP + H2O + lipid A-core oligosaccharide[side 1] -> ADP + phosphate + lipid A-core oligosaccharide[side 2] [Ghanei 2007b]
Substrates and products in Pseudomonas aeruginosa: ATP + H2O + lipo-oligosaccharide/in -> ADP + phosphate + lipo-oligosaccharide/out (MsbA protein shown as a member of the ABC transporter family, differences to MsbA protein of Escherichia coli determined) [Ghanei 2007a]
Cofactors in Pseudomonas aeruginosa: ATP [Ghanei 2007b]
Metals and ions in Pseudomonas aeruginosa: Mg2+ (required) [Ghanei 2007b]
Activators (+) in Pseudomonas aeruginosa: activity shown to be selectively stimulated by different truncated versions of core oligosaccharides of lipopoysaccharides of Pseudomonas aeruginosa [Ghanei 2007a]; activity of MsbA can be selectively stimulated by different truncated versions of core oligosaccharides of Pseudomonas aeruginosa lipopolysaccharide (LPS). Phosphate substituents in the lipid A-core are important for stimulating ATPase activity of MsbA [Ghanei 2007b]
KM in Pseudomonas aeruginosa: 0.495 mM for ATP (8 mM ATP, chimeric protein, reconstitution form) [Ghanei 2007a]; 0.573 mM for ATP (8 mM ATP, detergent solubilized form of protein) [Ghanei 2007a]; 3.6 mM for ATP (8 mM ATP, chimeric protein, detergent solubilized form) [Ghanei 2007a]; 4.5 mM for ATP (8 mM ATP, reconstitution form of protein) [Ghanei 2007a]; Michaelis-Menten kinetics of MsbA ATPase activity [Ghanei 2007b]; 0.573 mM for ATP (pH 7.5, 37°C, detergent-solubilized recombinant His6-tagged enzyme, 8 mM ATP, ATPase activity) [Ghanei 2007b]; 4.5 mM for ATP (pH 7.5, 37°C, reconstituted recombinant His6-tagged enzyme, 8 mM ATP, ATPase activity) [Ghanei 2007b]
Specific activity in Pseudomonas aeruginosa: kinetics of ATPase activity shown to be different from that of MsbA of Escherichia coli, colorimetric ATPase assay with purified and liposome-reconstituted protein performed, msbA mutants generated, antibiotic susceptibility test applied analyzing purified and reconstituted chimeric MsbA protein [Ghanei 2007a]; 0.1445 µmol/min/mg (pH 7.5, 37°C, reconstituted recombinant His6-tagged enzyme, substrate 8 mM ATP, ATPase activity) [Ghanei 2007b]
Function in Pseudomonas aeruginosa: evolution (Pseudomonas aeruginosa MsbA encoded is a member of the ABC transporter family, but this protein has distinctive features when compared with other MsbA proteins) [Ghanei 2007b]; malfunction (msbA is an essential gene in this organism and mutation in this gene is lethal to the bacterium. Disruption of the chromosomal msbA is achieved only when a functional copy of the gene is provided in trans. Gene msbA from Escherichia coli (msbAEc) cannot cross complement the msbA merodiploid cells of Pseuomonas aeruginosa) [Ghanei 2007b]; metabolism (the enzyme is involved in the biosynthetic pathways of lipid A) [Ghanei 2007b]; physiological function (lipopolysaccharide of Pseudomonas aeruginosa is a major constituent of the outer membrane, and it is composed of three distinct regions: lipid A, core oligosaccharide, and O antigen. Lipid A and core oligosaccharides (OS) are synthesized and assembled at the cytoplasmic side of the inner membrane and then translocated to the periplasmic side of the membrane where lipid A-core becomes the acceptor of the O antigens. The translocation through the inner membrane is catalyzed by ABC transporter MsbA. The enzyme is involved in the transport of lipid A-core, and not just lipid A, from the cytoplasmic side of the inner membrane to the periplasmic side. Gene msbA is essential in the organism. Expression of Escherichia coli MsbA but not Pseudomonas aeruginosa MsbA confers resistance to erythromycin in Pseudomonas aeruginosa. Neither MsbA nor MsbAEc have an impact on the susceptibility of Pseudomonas aeruginosa to ciprofloxacin, tobramycin, or ofloxacin used in treatment of Pseudomonas aeruginosa infections) [Ghanei 2007b]
Localisation in Pseudomonas aeruginosa: membrane [Ghanei 2007a]; inner membrane [Ghanei 2007b]
Variants in Pseudomonas aeruginosa: disruption of the chromosomal msbA is achieved only when a functional copy of the gene is provided in trans, mutation in the gene is lethal to the bacterium. Gene msbA from Escherichia coli K-12 (msbAEc) cannot cross complement the msbA merodiploid cells of Pseuomonas aeruginosa [Ghanei 2007b]
pH optimum in Pseudomonas aeruginosa: 7.5 (assay at) [Ghanei 2007b]
Temperature optimum in Pseudomonas aeruginosa: 37 °C (ATPase assay at) [Ghanei 2007a]; 37 °C (assay at) [Ghanei 2007b]
Storage in Pseudomonas aeruginosa: -80°C, recombinant His6-tagged enzyme in purified membrane vesicles, the ATPase activity of MsbA is stable upon storage for up to three months [Ghanei 2007b]
Cloning in Pseudomonas aeruginosa: expressed in Escherichia coli, host strains BL21-DE3, JM109, SM10, different plasmids used and listed [Ghanei 2007a]; gene msbA, recombinant overexpression of N-terminal His6-tagged enzyme in Escherichia coli strain BL21 (DE3) from low-copy-number plasmid pRK404 [Ghanei 2007b]
Purification in Pseudomonas aeruginosa: recombinant protein, gel filtration [Ghanei 2007a]; recombinant N-terminal His6-tagged enzyme from Escherichia coli strain BL21 (DE3) by ultracentrifugation delivering inside-out membrane vesicles, solubilization by detergent, again ultracentrifugation, metal affinity chromatography, and desalting gel filtration. The suitable detergent for solubilization of MsbA is examined among a number of detergents including octylglucoside at 2% w/v, lauryldimethylamine oxide at 2% w/v, dodecyl beta-D-maltoside at 1% w/v and sarcosyl at 1% w/v. Samples are then incubated with gentle stirring for 1 h. No difference in the amount of solubilized proteins is observed when the membranes are incubated with detergents for longer than 1 h. Sarcosyl is most effective for solubilizing MsbA from the membranes resulting in the highest yield of solubilized protein compared with the other three detergents [Ghanei 2007b]
Reaction and mechanism in Lactococcus lactis subsp. lactis: ATP + H2O + lipid A-core oligosaccharide[side 1] = ADP + phosphate + lipid A-core oligosaccharide[side 2] (ion coupling is a part of the mechanism of the homodimeric ABC transporter MsbA) [Singh 2016]
Natural substrates and products in Lactococcus lactis subsp. lactis: ATP + H2O + lipid A-core oligosaccharide[side 1] -> ADP + phosphate + lipid A-core oligosaccharide[side 2] [Singh 2016]
Cofactors in Lactococcus lactis subsp. lactis: ATP (the ATP dependence therefore enhances the directionality of the transport reaction) [Singh 2016]
Metals and ions in Lactococcus lactis subsp. lactis: Mg2+ (required) [Singh 2016]
Function in Lactococcus lactis subsp. lactis: preparation of proteoliposomes from Escherichia coli phospholipids demonstrating the equal incorporation of purified transport-inactive triple mutant MsbA-DED, truncated mutant MsbA-MD, mutant MsbA-DELTAK382 and wild-type MsbA, and the absence of membrane proteins in empty control liposomes. Proton-coupled substrate transport in proteoliposomes. The enhanced efficiency of efflux by full-length MsbA compared with the nucleotide-binding domain (NBD)-less protein is also found in the ability of the MsbA proteins to confer cellular resistance to the antibiotic erythromycin. The ATP-dependent dimerization of the NBDs with closure of the substrate-binding cavity towards the inside surface of the membrane facilitates capture of substrate from the cellular interior and/or inner membrane leaflet, and enables efflux against a larger drug concentration gradient and/or lipid-water partition coefficient. The ATP dependence therefore enhances the directionality of the transport reaction [Singh 2016]; physiological function (ATP-binding cassette (ABC) multidrug exporters are embedded in the plasma membrane and actively extrude cytotoxic drugs from the cell. Alternating access models for ABC exporters including the multidrug and lipid A transporter MsbA from Escherichia coli suggest a role for nucleotide as the fundamental source of free energy. These models involve cycling between conformations with inward and outward facing substrate-binding sites in response to engagement and hydrolysis of ATP at the nucleotide-binding domains. MsbA also utilizes another major energy currency in the cell by coupling substrate transport to a transmembrane electrochemical proton gradient. The dependence of ATP-dependent transport on proton coupling, and the stimulation of MsbA-ATPase by the chemical proton gradient highlight the functional integration of both forms of metabolic energy. MsbA catalyzes proton-coupled substrate transport in proteoliposomes. Energy coupling by MsbA, detailed overview) [Singh 2016]
Localisation in Lactococcus lactis subsp. lactis: inner membrane (transmembrane enzyme) [Singh 2016]
Variants in Lactococcus lactis subsp. lactis: D41N/E149Q/D252N (site-directed mutagenesis, triple mutant MsbA-DED, comprising mutations D41N in transmembrane helix (TMH) 1, E149Q in TMH 3 and D252N in TMH 5, is transport inactive) [Singh 2016]; construction of a truncated mutant form MsbA-MD of wild-type MsbA that lacks the nucleotide-binding domain (NBD). Truncated mutant MsbA-DELTAK382 exhibits a strongly reduced ATPase activity due to the absence of the catalytic Walker A lysine residue. Preparation of proteoliposomes from Escherichia coli phospholipids demonstrating the equal incorporation of purified transport-inactive triple mutant MsbA-DED, truncated mutant MsbA-MD, mutant MsbA-DELTAK382 and wild-type MsbA, and the absence of membrane proteins in empty control liposomes. Observations on active drug transport by MsbA-MD and wild-type MsbA show that wild-type MsbA is more efficient than MsbA-MD in vivo [Singh 2016]
Subunits in Lactococcus lactis subsp. lactis: homodimer [Singh 2016]
pH optimum in Lactococcus lactis subsp. lactis: 8 (assay at) [Singh 2016]
Temperature optimum in Lactococcus lactis subsp. lactis: 30 °C (assay at) [Singh 2016]
Cloning in Lactococcus lactis subsp. lactis: gene msbA, recombinant expression of N-terminally His-tagged wild-type and mutant MsbAs in Escherichia coli [Singh 2016]
Purification in Lactococcus lactis subsp. lactis: recombinant N-terminally His-tagged wild-type and mutant MsbAs from Escherichia coli, preparation of inside-out membrane vesicles, reconstitution of purified MsbA proteins in proteoliposomes, solubilization by 1% w/v n-dodecyl-beta-D-maltoside, and further purification by nickel affinity chromatography. The orientation of MsbA proteins in right-side-out membrane vesicles, inside-out membrane vesicles or proteoliposomes is assessed by determining the accessibility of the N-terminal His-tag to digestion by protease K in the external buffer [Singh 2016]
Renaturation in Lactococcus lactis subsp. lactis: reconstitution of purified His-tagged wild-type and mutant MsbA proteins in proteoliposomes [Singh 2016]

Enzyme: EC 7.5.2.6: ABC-type lipid A-core oligosaccharide transporter.
Names used in Escherichia coli: MsbA [Woebking 2008, Eckford 2008, Eckford 2010a, Zou 2009, Schultz 2011a, Syberg 2012, Doshi 2013a, Doshi 2013b, Xie 2015, Eckford 2010b, Schultz 2011b, Zhou 1998, Doerrler 2002, Ghanei 2007b, Polissi 1996, Karow 1993, Ho 2018, Schultz 2017]; the enzyme belongs to the ATP-binding cassette superfamily [Eckford 2008]; lipid flippase [Eckford 2010a, Eckford 2010b, Doerrler 2002]; lipid A export ATP-binding/permease protein (UniProt) [Ghanei 2007b]; EcMsbA [Ho 2018, Schultz 2017]; lipid A export ATP-binding/permease protein MsbA (UniProt) [Ho 2018, Schultz 2017]
Protein in Salmonella enterica subsp. enterica serovar Typhimurium: gene msbA [Siarheyeva 2009a]; msbA (P63359) (gene msbA) [Woebking 2008]; msbA (P63359) [Siarheyeva 2009b, Cooper 2013, Ho 2018]
Names used in Salmonella enterica subsp. enterica serovar Typhimurium: MsbA [Siarheyeva 2009a, Woebking 2008, Siarheyeva 2009b, Cooper 2013, Ho 2018]; STM0984 (locus name) [Ho 2018]; StMsbA [Ho 2018]
Protein in Pseudomonas aeruginosa: msbA (Q9HUG8) (MsbA protein, encoded by pA4997; serotype O5) [Ghanei 2007a]; msbA (Q9HUG8) [Ghanei 2007b]
Names used in Pseudomonas aeruginosa: MsbA protein [Ghanei 2007a]; lipid A export ATP-binding/permease protein (UniProt) [Ghanei 2007b]; MsbA [Ghanei 2007b]; pA4997 [Ghanei 2007b]; pA4997 (locus name) [Ghanei 2007b]
Protein in Lactococcus lactis subsp. lactis: A0A2N5WD20 [Singh 2016]
Names used in Lactococcus lactis subsp. lactis: Lipid A transporter [Singh 2016]; MsbA [Singh 2016]

References:
[Ghanei 2007a] Ghanei, H.; Abeyrathne, P.D.; Lam, J.S. Biochemical Characterization of MsbA from Pseudomonas aeruginosa (2007), J. Biol. Chem., 282, 26939-26947.
[Siarheyeva 2009a] Siarheyeva, A.; Sharom, F.J. The ABC transporter MsbA interacts with lipid A and amphipathic drugs at different sites (2009), Biochem. J., 419, 317-328.
[Woebking 2008] Woebking, B.; Velamakanni, S.; Federici, L.; Seeger, M.A.; Murakami, S.; van Veen, H.W. Functional role of transmembrane helix 6 in drug binding and transport by the ABC transporter MsbA (2008), Biochemistry, 47, 10904-10914.
[Eckford 2008] Eckford, P.D.; Sharom, F.J. Functional characterization of Escherichia coli MsbA: interaction with nucleotides and substrates (2008), J. Biol. Chem., 283, 12840-12850.
[Eckford 2010a] Eckford, P.D.; Sharom, F.J. The reconstituted Escherichia coli MsbA protein displays lipid flippase activity (2010), Biochem. J., 429, 195-203.
[Zou 2009] Zou, P.; McHaourab, H.S. Alternating access of the putative substrate-binding chamber in the ABC transporter MsbA (2009), J. Mol. Biol., 393, 574-585.
[Schultz 2011a] Schultz, K.; Merten, J.; Klug, C. Characterization of the E506Q and H537A dysfunctional mutants in the E. coli abc transporter MsbA (2011), Biochemistry, 50, 3599-3608.
[Weng 2010] Weng, J.; Fan, K.; Wang, W. The conformational transition pathway of ATP binding cassette transporter MsbA revealed by atomistic simulations (2010), J. Biol. Chem., 285, 3053-3063.
[Syberg 2012] Syberg, F.; Suveyzdis, Y.; Koetting, C.; Gerwert, K.; Hofmann, E. Time-resolved Fourier transform infrared spectroscopy of the nucleotide-binding domain from the ATP-binding cassette transporter MsbA: ATP hydrolysis is the rate-limiting step in the catalytic cycle (2012), J. Biol. Chem., 287, 23923-23931.
[Doshi 2013a] Doshi, R.; Van Veen, H. Substrate binding stabilizes a pre-translocation intermediate in the ATP-binding cassette transport protein MsbA (2013), J. Biol. Chem., 288, 21638-21647.
[Doshi 2013b] Doshi, R.; Ali, A.; Shi, W.; Freeman, E.V.; Fagg, L.A.; van Veen, H.W. Molecular disruption of the power stroke in the ATP-binding cassette transport protein MsbA (2013), J. Biol. Chem., 288, 6801-6813.
[Xie 2015] Xie, X.; Li, C.; Yang, Y.; Jin, L.; Tan, J.; Zhang, X.; Su, J.; Wang, C. Allosteric transitions of ATP-binding cassette transporter MsbA studied by the adaptive anisotropic network model (2015), Proteins Struct. Funct. Bioinform., 83, 1643-1653.
[Siarheyeva 2009b] Siarheyeva, A.; Sharom, F.J. The ABC transporter MsbA interacts with lipid A and amphipathic drugs at different sites (2009), Biochem. J., 419, 317-328 .
[Eckford 2010b] Eckford, P.D.; Sharom, F.J. The reconstituted Escherichia coli MsbA protein displays lipid flippase activity (2010), Biochem. J., 429, 195-203 .
[Schultz 2011b] Schultz, K.; Merten, J.; Klug, C. Effects of the L511P and D512G mutations on the Escherichia coli ABC transporter MsbA (2011), Biochemistry, 50, 2594-2602 .
[Zhou 1998] Zhou, Z.; White, K.; Polissi, A.; Georgopoulos, C.; Raetz, C. Function of Escherichia coli MsbA, an essential ABC family transporter, in lipid A and phospholipid biosynthesis (1998), J. Biol. Chem., 273, 12466-12475 .
[Doerrler 2002] Doerrler, W.T.; Raetz, C.R. ATPase activity of the MsbA lipid flippase of Escherichia coli (2002), J. Biol. Chem., 277, 36697-36705 .
[Ghanei 2007b] Ghanei, H.; Abeyrathne, P.; Lam, J. Biochemical characterization of MsbA from Pseudomonas aeruginosa (2007), J. Biol. Chem., 282, 26939-26947 .
[Cooper 2013] Cooper, R.S.; Altenberg, G.A. Association/dissociation of the nucleotide-binding domains of the ATP-binding cassette protein MsbA measured during continuous hydrolysis (2013), J. Biol. Chem., 288, 20785-20796 .
[Polissi 1996] Polissi, A.; Georgopoulos, C. Mutational analysis and properties of the msbA gene of Escherichia coli, coding for an essential ABC family transporter (1996), Mol. Microbiol., 20, 1221-1233 .
[Karow 1993] Karow, M.; Georgopoulos, C. The essential Escherichia coli msbA gene, a multicopy suppressor of null mutations in the htrB gene, is related to the universally conserved family of ATP-dependent translocators (1993), Mol. Microbiol., 7, 69-79 .
[Singh 2016] Singh, H.; Velamakanni, S.; Deery, M.; Howard, J.; Wei, S.; Van Veen, H. ATP-dependent substrate transport by the ABC transporter MsbA is proton-coupled (2016), Nat. Commun., 7, 12387 .
[Ho 2018] Ho, H.; Miu, A.; Alexander, M.K.; Garcia, N.K.; Oh, A.; Zilberleyb, I.; Reichelt, M.; Austin, C.D.; Tam, C.; Shriver, S.; Hu, H.; Labadie, S.S.; Liang, J.; Wang, L.; Wang, J.; Lu, Y.; Purkey, H.E.; Quinn, J.; Franke, Y.; Clark, K.; Beresini, M.H.; Tan, M.W.; Sellers, B.D.; Maurer, T.; Koehler, M.F.T.; Wecksler, A.T. Structural basis for dual-mode inhibition of the ABC transporter MsbA (2018), Nature, 557, 196-201 .
[Schultz 2017] Schultz, K.M.; Lundquist, T.J.; Klug, C.S. Lipopolysaccharide binding to the periplasmic protein LptA (2017), Protein Sci., 26, 1517-1523 .